IP6K2 (inositol hexakisphosphate kinase 2)
Homo sapiens, PhosphoSitePlus regulatory sites

Protein type: EC 2.7.4.21; Kinase, other; Motility/polarity/chemotaxis
UniProt: Q9UHH9

Modified sites with a known effect (3):
- S347 phosphorylation: RPEVVLDsDAEDLED | domain IPK | function: protein degradation; ubiquitination | process: apoptosis, induced; cell growth, altered | protein binding: TRAF2 (induced) | other binding: DNA (induced) | note: induces NFkB-DNA binding | PMID 17379600; 21262846
- S356 phosphorylation: AEDLEDLsEESADES | domain IPK | function: protein degradation; ubiquitination | PMID 21262846
- S359 phosphorylation: LEDLSEEsADESAGA | domain IPK | process: apoptosis, induced; cell growth, altered | protein binding: TRAF2 (induced) | other binding: DNA (induced) | note: induces NFkB-DNA binding | PMID 17379600
